2-hydroxy-9-phenyl-phenalen-1-one (cpd23289) in ModelSEED biochemistry

formula C19H12O2, charge 0, mass 272.0; SMILES O=C1Cc2cccc3ccc(-c4ccccc4)c(c23)C1=O; InChIKey DYVPORQZYYENQI-UHFFFAOYSA-N

Synonyms: 2-hydroxy-9-phenylphenalen-1-one; anigorufone

MetaCyc CPD-12201

Formed in:
- 4-[(4E,6E)-3-oxo-7-phenylhepta-4,6-dien-1-yl]cyclohexa-3,5-diene-1,2-dione <=> 2-hydroxy-9-phenyl-phenalen-1-one (rxn21577)
Consumed in:
- 2-hydroxy-9-phenyl-phenalen-1-one => 1H-phenalen-1-one, 2,6-dihydroxy-9-phenyl- (rxn21575)
- 2-hydroxy-9-phenyl-phenalen-1-one <=> 1H-Phenalen-1-one, 2-methoxy-9-phenyl- (rxn21582)